A glycan

Properties:
- Mass: 324.3 (Ino-P)
- Composition: (Man)2 (Ino-P)1

Pathways:
- Lipoarabinomannan (LAM) biosynthesis (map00571)
- Metabolic pathways (map01100)

Name of this glycan: Phosphatidyl-myo-inositol dimannoside
KEGG glycan G13102
Also called: PIM2; (Man)2 (Ino-P)1

Comment:
- Same as: C21607

References:
- Morita YS et al. Biosynthesis of mycobacterial phosphatidylinositol mannosides. Biochem J 378:589-97 (2004) PMID:14627436
